rps19 (ZFIN:ZDB-GENE-040426-1716)
GO-CAM causal activity model. Organism: Danio rerio.

Annotated activities:
- rps19 acts causally upstream of or within erythrocyte differentiation [PMID 21223253]
- rps19 acts causally upstream of or within erythrocyte development [PMID 22734070]
- rps19 acts causally upstream of or within regulation of erythrocyte differentiation [PMID 18515656]
- rps19 acts causally upstream of or within regulation of innate immune response [PMID 29581525]
- rps19 acts causally upstream of or within hemoglobin biosynthetic process [PMID 25058426]
- rps19 acts causally upstream of or within intrinsic apoptotic signaling pathway by p53 class mediator [PMID 21223253]
- rps19 acts causally upstream of or within chordate embryonic development [PMID 22734070]
- rps19 acts causally upstream of or within brain segmentation [PMID 18653748]
Other statements:
- rps19 (contributes to structural constituent of ribosome) [PMID 18515656]
- rps19 (located in ribosome) [PMID 18515656]